Sonic hedgehog signaling pathway stimulates anaplastic thyroid cancer cell motility and invasiveness by activating Akt and c-Met
The sonic hedgehog signaling pathway stimulates anaplastic thyroid cancer cell motility and invasiveness by activating Akt and c-Met. Ashley J. Williamson, et al. Oncotarget. 2016 Mar 1;7(9):10472-10485. PMC4891133, F7

The binding of Shh to the 12-pass transmembrane receptor Ptch leads to the translocation and activation of Smo, a G protein-coupled receptor. Smo activates Gli1 through inhibiting SUFU, an inhibitors of Gli1. In addition, Smo activation also leads to the formation of the Gβ and Gγ heterodimer, which activates the PI-3-kinase pathway. AKT activation leads to cytoskeleton remodeling and cell motility. Snail expression can be transcriptionally induced by Gli1. The Shh pathway may also contribute to increased invasiveness by converting cells to cancer stem-like cell phenotype and c-Met activation.

Text mining of the figure suggests these Homo sapiens genes: SHH, SMO, SUFU, GLI1
